Candidate Homo sapiens genes, from OCR of the figure and alias matching: PRKAA1, PRKAA2, PRKAB1, PRKAB2, PRKAG1, PRKAG2, PRKAG3, COPD, ARCN1, GABPA, NFE2L2, KEAP1, XIRP1, HMOX1

Caption: A model for the suggested pathways of astaxanthin inhibiting lung diseases by activating the Nrf2–HO1 pathway. Astaxanthin phosphorylates AMPK, which then phosphorylates Nrf2 at the Ser550 residue, accompanied by GSK3β inhibition, leading to nuclear accumulation of Nrf2 for the transactivation of ARE-driven genes, including HO-1. These changes result in inhibited oxidative damage and alleviated COPD, emphysema, and lung fibrosis. AMPK, 5′-AMP–activated protein kinase; ARE, antioxidant response element; COPD, chronic obstructive pulmonary disease; GSK3β, glycogen synthase kinase 3β; HO-1, heme oxygenase-1; Keap1, Kelch-like ECH-associated protein 1; Nrf2, nuclear factor erythroid 2–related factor 2.
Paper: The Promising Effects of Astaxanthin on Lung Diseases. Junrui Cheng, et al. Adv Nutr. 2021 May;12(3):850-864. PMC8166543, F2
Pathway figure: Promising Effects of Astaxanthin on Lung Diseases
